MNXR175110: xenobiotic-transporting ATPase

Reaction: H(+) [side 1] + ADP [side 1] + 2'''-acetyl-6'''-hydroxyneomycin C [side 2] + phosphate [side 1] = ATP [side 1] + 2'''-acetyl-6'''-hydroxyneomycin C [side 1] + H2O [side 1]
Mass and charge balanced. Transport between compartments.
EC numbers: 3.6.3.44 (Transferred entry: 7.6.2.2)

The same reaction in each source database:
- ModelSEED rxn18808 (xenobiotic-transporting ATPase; 3.6.3.44-RXN.ce.metaexp.CPD-14168_CPD-14168; ATP phosphohydrolase (steroid-exporting); ATP phosphohydrolase (xenobiotic-exporting); MDR protein; P-glycoprotein; PDR protein; multidrug-resistance protein; pleiotropic-drug-resistance protein; steroid-transporting ATPase): H2O [inside] + ATP [inside] + 2'''-N-Acetyl-6'''-deamino-6'''-hydroxyneomycin C [inside] = ADP [inside] + Phosphate [inside] + H+ [inside] + 2'''-N-Acetyl-6'''-deamino-6'''-hydroxyneomycin C [outside]
